CTRG_03315 regulon
Candida tropicalis MYA 3404, YEASTRACT+

Systematic name: CTRG_03315
Product: cAMP-dependent protein kinase catalytic subunit TPK1
Targets: 8 genes: 0 with DNA binding evidence, 8 with expression evidence, 0 with both
Sign: positive means that the factor raises the gene's expression

RT-PCR - wt vs TF mutant (indirect evidence; PMID 29254431). Strain MYA-3404. Condition: Spider medium, 4h, 37.C. Genes positively regulated (2):
CTRG_01780, CTRG_00478

RT-PCR - wt vs TF mutant (indirect evidence; PMID 29254431). Strain MYA-3404. Condition: Spider medium, 4h, 37.C. Genes negatively regulated (6):
CTRG_01736, CTRG_01928, CTRG_02751, CTRG_00608, CTRG_03710, CTRG_02293
